Organism: Homo sapiens

Subunits:
Insulin-like growth factor I (IGF1, UniProt P05019). The insulin-like growth factors, isolated from plasma, are structurally and functionally related to insulin but have a much higher growth-promoting activity. May be a physiological regulator of [1-14C]-2-deoxy-D-glucose (2DG) transport and glycogen synthesis in osteoblasts. Stimulates glucose transport in rat bone-derived osteoblastic (PyMS) cells and is effective at much lower concentrations than insulin, not only regarding glycogen and DNA synthesis but also with regard to enhancing glucose uptake. May play a role in synapse maturation.
Insulin-like growth factor-binding protein complex acid labile subunit (IGFALS, UniProt P35858). Involved in protein-protein interactions that result in protein complexes, receptor-ligand binding or cell adhesion.
Insulin-like growth factor-binding protein 3 (IGFBP3, UniProt P17936). IGF-binding proteins prolong the half-life of the IGFs and have been shown to either inhibit or stimulate the growth promoting effects of the IGFs on cell culture. They alter the interaction of IGFs with their cell surface receptors. Also exhibits IGF-independent antiproliferative and apoptotic effects mediated by its receptor TMEM219/IGFBP-3R.

Enzyme or complex: IGF1-IGFBP3-ALS complex